OptFlux repository model iOG654: Porphyrin and chlorophyll metabolism
Organism: Natronomonas pharaonis
34 reactions.
The model file names no subsystems; reactions are grouped by the subsystem or pathway that their identifiers have in BiGG, VMH, KEGG or MetaCyc, so a group may be only a fragment of its pathway.

1. 5.4.1.2 (R05814)
   Cobalt-precorrin 8 <-> Cobyrinate  (intracellular)

2. 6.3.1.- (R05815)
   Cobyrinate + 2 L-Glutamine + 2 ATP + 2 H2O <-> Cob(II)yrinate a,c diamide + 2 L-Glutamate + 2 ADP + 2 Orthophosphate + 2 H+  (intracellular)

3. L-Glutamate:tRNA(Glu) ligase (AMP-forming) (R05578)
   tRNA(Glu) + L-Glutamate + ATP -> L-Glutamyl-tRNA(Glu) + Pyrophosphate + AMP + H+  (intracellular)

4. 1.2.1.70 (R04109)
   L-Glutamyl-tRNA(Glu) + NADPH <-> (S)-4-Amino-5-oxopentanoate + tRNA(Glu) + NADP+  (intracellular)

5. 5.4.3.8 (R02272)
   5-Aminolevulinate <-> (S)-4-Amino-5-oxopentanoate  (intracellular)

6. 6.3.5.10 (R05225)
   Adenosyl cobyrinate a,c diamide + 4 L-Glutamine + 4 ATP + 4 H2O <-> Adenosyl cobyrinate hexaamide + 4 L-Glutamate + 4 Orthophosphate + 4 ADP + 4 H+  (intracellular)

7. 6.3.1.10 (R06529)
   Adenosyl cobyrinate hexaamide + D-1-Aminopropan-2-ol O-phosphate + ATP <-> Adenosyl cobinamide phosphate + ADP + Orthophosphate + H+  (intracellular)

8. 2.7.1.156 (R06558)
   Adenosyl cobinamide + GTP <-> Adenosyl cobinamide phosphate + GDP + H+  (intracellular)

9. 2.7.1.156 (R05221)
   Adenosyl cobinamide + ATP <-> Adenosyl cobinamide phosphate + ADP + H+  (intracellular)

10. 2.7.7.62 (R05222)
   Adenosyl cobinamide phosphate + GTP <-> Adenosine-GDP-cobinamide + Pyrophosphate  (intracellular)

11. 2.7.8.26 (R05223)
   Adenosine-GDP-cobinamide + alpha-Ribazole -> Cobamide coenzyme + GMP + H+  (intracellular)

12. 6.3.1.10 (R05226)
   Adenosyl cobyrinate hexaamide + 1-Aminopropan-2-ol <-> Adenosyl cobinamide + H2O  (intracellular)

13. 1.16.8.1 (R05218)
   Cob(II)yrinate a,c diamide + NADH <-> Cob(I)yrinate a,c diamide + NAD+ + H+  (intracellular)

14. 2.5.1.17 (R05220)
   Cob(I)yrinate a,c diamide + ATP + H2O <-> Adenosyl cobyrinate a,c diamide + Pyrophosphate + Orthophosphate + H+  (intracellular)

15. 1.3.1.54 (R05812)
   Cobalt-precorrin 6 + NADPH + H+ <-> Cobalt-dihydro-precorrin 6 + NADP+  (intracellular)

16. 4.99.1.4 (R02864)
   Siroheme + 2 H+ <-> Iron + Sirohydrochlorin  (intracellular)

17. 4.99.1.3 (R05807)
   Sirohydrochlorin + Cobalt <-> Cobalt-precorrin 2 + 2 H+  (intracellular)

18. 2.1.1.130 (R05808)
   Cobalt-precorrin 2 + S-Adenosyl-L-methionine + H+ <-> Cobalt-precorrin 3 + S-Adenosyl-L-homocysteine  (intracellular)

19. 2.1.1.133 (R05810)
   Cobalt-precorrin 4 + S-Adenosyl-L-methionine <-> Cobalt-precorrin 5 + S-Adenosyl-L-homocysteine  (intracellular)

20. 2.1.1.131 (R05809)
   Cobalt-precorrin 3 + S-Adenosyl-L-methionine <-> Cobalt-precorrin 4 + S-Adenosyl-L-homocysteine  (intracellular)

21. 2.1.1.107 (R03194)
   2 S-Adenosyl-L-methionine + Uroporphyrinogen III <-> 2 S-Adenosyl-L-homocysteine + Precorrin 2 + 2 H+  (intracellular)

22. 1.3.1.76 (R03947)
   Precorrin 2 + NAD+ <-> Sirohydrochlorin + NADH + H+  (intracellular)

23. - (R06531)
   L-Threonine <-> L-Threonine O-3-phosphate  (intracellular)

24. 4.1.1.81 (R06530)
   L-Threonine O-3-phosphate + 2 H+ <-> D-1-Aminopropan-2-ol O-phosphate + CO2  (intracellular)

25. 4.2.1.24 (R00036)
   2 5-Aminolevulinate <-> Porphobilinogen + 2 H2O  (intracellular)

26. 2.5.1.61 (R00084)
   4 Porphobilinogen + H2O <-> Hydroxymethylbilane + 4 NH3  (intracellular)

27. 4.2.1.75 (R03165)
   Hydroxymethylbilane <-> Uroporphyrinogen III + H2O  (intracellular)

28. 4.1.1.37 (R03197)
   Uroporphyrinogen III + 4 H+ <-> Coproporphyrinogen III + 4 CO2  (intracellular)

29. 1.3.99.22 (R06895)
   Coproporphyrinogen III + 2 S-Adenosyl-L-methionine <-> Protoporphyrinogen IX + 2 CO2 + 2 L-Methionine + 2 5'-Deoxyadenosine  (intracellular)

30. 1.3.3.3 (R03220)
   Coproporphyrinogen III + Oxygen + 2 H+ <-> Protoporphyrinogen IX + 2 CO2 + 2 H2O  (intracellular)

31. 1.3.3.4 (R03222)
   2 Protoporphyrinogen IX + 3 Oxygen <-> 2 Protoporphyrin + 6 H2O  (intracellular)

32. 6.6.1.1 (R03877)
   ATP + Protoporphyrin + Magnesium + H2O <-> ADP + Orthophosphate + Magnesium protoporphyrin + 3 H+  (intracellular)

33. Nicotinate-nucleotide:dimethylbenzimidazole (R04148)
   Nicotinate D-ribonucleotide + Dimethylbenzimidazole -> Nicotinate + N1-(5-Phospho-alpha-D-ribosyl)-5,6-dimethylbenzimidazole + H+  (intracellular)

34. 3.1.3.73 (R04594)
   N1-(5-Phospho-alpha-D-ribosyl)-5,6-dimethylbenzimidazole + H2O -> alpha-Ribazole + Orthophosphate  (intracellular)